EC 2.7.10.2: non-specific protein-tyrosine kinase (BRENDA) (part 30 of 31)

Names used (continued):
- tyrosine-protein kinase BLK; Mus musculus, Homo sapiens [Dymecki 1990, Metzler 1996, Drebin 1995, Islam 1995]
- tyrosine-protein kinase BTK; Homo sapiens, Mus musculus [Boeckmann 2003, Oeltjen 1995, Rawlings 1993, Sideras 1994, Tsukada 1993, Yamada 1993]
- tyrosine-protein kinase CSK; Rattus norvegicus, Gallus gallus, Homo sapiens, Mus musculus [Nada 1991, Okada 1991, Sabe 1992, Borchert 1994, Brauninger 1993, Holtrich 1991, Partanen 1991, Gilardi-Hebenstreit 1992, Klages 1994]
- tyrosine-protein kinase Fps85D; Drosophila melanogaster [Boeckmann 2003]
- tyrosine-protein kinase FRK; Homo sapiens [Cance 1994, Cance 1993, Lee 1994a]
- tyrosine-protein kinase HCK; Macaca fascicularis, Mus musculus, Homo sapiens, Rattus norvegicus [Boeckmann 2003, Holtzman 1987, Klemsz 1987, Lock 1991, Arold 1998, Deloukas 2001, Horita 1998, Hradetzky 1992, Quintrell 1987, Sicheri 1997, Zhang 1997, Ziegler 1987, Okano 1991]
- tyrosine-protein kinase hopscotch; Drosophila melanogaster [Binari 1994]
- tyrosine-protein kinase HTK16; Hydra vulgaris [Chan 1994b]
- tyrosine-protein kinase ITK/TSK; Mus musculus, Homo sapiens [Yamada 1993, Gibson 1993, Tanaka 1993]
- tyrosine-protein kinase JAK1; Danio rerio, Homo sapiens, Mus musculus, Cyprinus carpio [Boeckmann 2003, Lee 1993, Wilks 1989a, Wilks 1991, Wilks 1989b, Yang 1993, Chang 1996]
- tyrosine-protein kinase JAK2; Homo sapiens, Mus musculus, Rattus norvegicus [Dalal 1998, Peeters 1997, Wilks 1989a, Wilks 1989b, Silvennoinen 1993, Duhe 1995]
- tyrosine-protein kinase JAK3; Homo sapiens, Mus musculus, Rattus norvegicus [Bozzi 1998, Candotti 1997, Gurniak 1996, Rane 1994, Witthuhn 1994, Takahashi 1994]
- tyrosine-protein kinase LYN; Homo sapiens, Rattus norvegicus, Mus musculus [Rider 1994, Yamanashi 1987, Wilks 1989a, Stanley 1991, Yi 1991, Vonakis 1997]
- tyrosine-protein kinase PR2; Drosophila melanogaster [Adams 2000, Oates 1998, Ito 1994]
- tyrosine-protein kinase shark; Drosophila melanogaster [Boeckmann 2003]
- tyrosine-protein kinase SPK-1; Girardia tigrina [Burgaya 1994]
- tyrosine-protein kinase SRC-1; Xenopus laevis [Steele 1989b]
- tyrosine-protein kinase SRC-2; Xenopus laevis [Steele 1989b, Steele 1985]
- tyrosine-protein kinase Src42A; Drosophila melanogaster [Boeckmann 2003]
- tyrosine-protein kinase Src64B; Drosophila melanogaster [Boeckmann 2003]
- tyrosine-protein kinase SRK1; Spongilla lacustris [Ottilie 1992]
- tyrosine-protein kinase SRK4; Spongilla lacustris [Ottilie 1992]
- tyrosine-protein kinase SRM; Mus musculus [Kawachi 1997]
- tyrosine-protein kinase STK; Hydra vulgaris [Bosch 1989]
- tyrosine-protein kinase SYK; Homo sapiens, Mus musculus, Sus scrofa, Rattus norvegicus [Futterer 1998, Law 1994, Muller 1994, Narula 1995, Yagi 1994, Fluck 1995, Turner 1995, Taniguchi 1991, Rowley 1995]
- tyrosine-protein kinase Tec; Mus musculus, Homo sapiens [Wilks 1989a, Mano 1990, Mano 1993, Merkel 1999, Sato 1994]
- tyrosine-protein kinase transforming protein ABL; Abelson murine leukemia virus, Feline sarcoma virus [Groffen 1983, Reddy 1983, Bergold 1987]
- tyrosine-protein kinase transforming protein FES; Feline sarcoma virus [Hampe 1982]
- tyrosine-protein kinase transforming protein FGR; Feline sarcoma virus [Semba 1985]
- tyrosine-protein kinase transforming protein fms; Feline sarcoma virus [Hampe 1984, Smola 1991]
- tyrosine-protein kinase transforming protein FPS; Fujinami sarcoma virus, Avian sarcoma virus [Chen 1986, Shibuya 1982, Huang 1984]
- tyrosine-protein kinase transforming protein ros; Avian sarcoma virus [Neckameyer 1985]
- tyrosine-protein kinase transforming protein SEA; Avian erythroblastosis virus [Smith 1989]
- tyrosine-protein kinase transforming protein SRC; Rous sarcoma virus, Avian sarcoma virus [Takeya 1983, Barnier 1989, Czernilofsky 1983, Neil 1981, Plummer 1997, Waksman 1992, Waksman 1993, Takeya 1982, Schwartz 1983, Ikawa 1986, Geryk 1989, Bodor 1989, Dezelee 1992, Kashuba 1993]
- tyrosine-protein kinase transforming protein YES; Avian sarcoma virus [Kitamura 1982]
- tyrosine-protein kinase TXK; Homo sapiens, Mus musculus [Haire 1994, Ohta 1996, Haire 1995, Hu 1995]
- tyrosine-protein kinase ZAP-70; Homo sapiens, Mus musculus [Chan 1992, Chan 1994a, Isakov 1995, Gauen 1994]
- v-Fms (oncogenic PTK); eukaryota [Hunter 1995]
- v-Fps; eukaryota [Adams Joseph 2003, Adams 2001]
- v-Src; eukaryota, Rous sarcoma virus [MacKintosh 1994, Roskoski 2004]
- v-Src (oncogenic PTK); eukaryota [Hunter 1995]
- Wee1; eukaryota [Hunter 1995]
- WEE1hu; Homo sapiens [Watanabe 1995]
- Wnt11; Danio rerio [Lemeer 2007]
- Wzc; Escherichia coli K-12 [Lacour 2006]
- Yes; Homo sapiens, Mus musculus, Rattus norvegicus, Danio rerio [Roskoski 2004, Hollosy 2004, Meyn 2005, Okutani 2006, Lee 2006, Lemeer 2007, Sancier 2011]
- Yes kinase; Danio rerio [Tsai 2005]
- Yes-related kinase; Gallus gallus [Sudol 1993]
- YES1; Homo sapiens [Sancier 2011]
- yrk; Gallus gallus, Mus musculus, Homo sapiens, Rattus norvegicus [Sudol 1993, Okutani 2006]
- ZAP-70; Homo sapiens [Brdicka 2005]

References:
[Boeckmann 2003] Boeckmann, B.; Bairoch, A.; Apweiler, R.; Blatter, M.C.; Estreicher, A.; Gasteiger, E.; Martin M.J.; Michoud, K.; O'Donovan, C.; Phan, I.; Pilbout, S.; Schneider, M. The SWISS-PROT protein knowledgebase and its supplement TrEMBL (2003), Nucleic Acids Res., 31, 365-370.
[MacKintosh 1994] MacKintosh, C.; MacKintosh, R.W. Inhibitors of protein kinases and phosphatases (1994), Trends Biochem. Sci., 19, 444-448.
[Dalal 1998] Dalal, I.; Arpaia, E.; Dadi, H.; Kulkarni, S.; Squire, J.; Roifman, C.M. Cloning and characterization of the human homolog of mouse Jak2 (1998), Blood, 91, 844-851.
[Peeters 1997] Peeters, P.; Raynaud, S.D.; Cools, J.; Wlodarska, I.; Grosgeorge, J.; Philip, P.; Monpoux, F.; Van Rompaey, L.; Baens, M.; Van den Berghe, H.; Marynen, P. Fusion of TEL, the ETS-variant gene 6 (ETV6), to the receptor-associated kinase JAK2 as a result of t(9;12) in a lymphoid and t(9;15;12) in a myeloid leukemia (1997), Blood, 90, 2535-2540.
[Groffen 1983] Groffen, J.; Heisterkamp, N.; Reynolds, F.H., Jr.; Stephenson, J.R. Homology between phosphotyrosine acceptor site of human c-abl and viral oncogene products (1983), Nature, 304, 167-169.
[Reddy 1983] Reddy, E.P.; Smith, M.J.; Srinivasan, A. Nucleotide sequence of Abelson murine leukemia virus genome: structural similarity of its transforming gene product to other onc gene products with tyrosine-specific kinase activity (1983), Proc. Natl. Acad. Sci. USA, 80, 3623-3627.
[Takeya 1983] Takeya, T.; Hanafusa, H. Structure and sequence of the cellular gene homologous to the RSV src gene and the mechanism for generating the transforming virus (1983), Cell, 32, 881-890.
[Barnier 1989] Barnier, J.V.; Dezelee, P.; Marx, M.; Calothy, G. Nucleotide sequence of the src gene of the Schmidt-Ruppin strain of Rous sarcoma virus type E (1989), Nucleic Acids Res., 17, 1252.
[Czernilofsky 1983] Czernilofsky, A.P.; Levinson, A.D.; Varmus, H.E.; Bishop, J.M.; Tischer, E.; Goodman, H. Corrections to the nucleotide sequence of the src gene of Rous sarcoma virus (1983), Nature, 301, 736-738.
[Neil 1981] Neil, J.C.; Ghysdael, J.; Vogt, P.K.; Smart, J.E. Homologous tyrosine phosphorylation sites in transformation-specific gene products of distinct avian sarcoma viruses (1981), Nature, 291, 675-677.
[Plummer 1997] Plummer, M.S.; Holland, D.R.; Shahripour, A.; Lunney, E.A.; Fergus, J.H.; Marks, J.S.; McConnell, P.; Mueller, W.T.; Sawyer, T.K. Design, synthesis, and cocrystal structure of a nonpeptide Src SH2 domain ligand (1997), J. Med. Chem., 40, 3719-3725.
[Waksman 1992] Waksman, G.; Kominos, D.; Robertson, S.C.; Pant, N.; Baltimore, D.; Birge, R.B.; Cowburn, D.; Hanafusa, H.; Mayer, B.J.; Overduin, M.; et al. Crystal structure of the phosphotyrosine recognition domain SH2 of v-src complexed with tyrosine-phosphorylated peptides (1992), Nature, 358, 646-653.
[Waksman 1993] Waksman, G.; Shoelson, S.E.; Pant, N.; Cowburn, D.; Kuriyan, J. Binding of a high affinity phosphotyrosyl peptide to the Src SH2 domain: crystal structures of the complexed and peptide-free forms (1993), Cell, 72, 779-790.
[Takeya 1982] Takeya, T.; Feldman, R.A.; Hanafusa, H. DNA sequence of the viral and cellular src gene of chickens. 1. Complete nucleotide sequence of an EcoRI fragment of recovered avian sarcoma virus which codes for gp37 and pp60src (1982), J. Virol., 44, 1-11.
[Schwartz 1983] Schwartz, D.E.; Tizard, R.; Gilbert, W. Nucleotide sequence of Rous sarcoma virus (1983), Cell, 32, 853-869.
[Kitamura 1982] Kitamura, N.; Kitamura, A.; Toyoshima, K.; Hirayama, Y.; Yoshida, M. Avian sarcoma virus Y73 genome sequence and structural similarity of its transforming gene product to that of Rous sarcoma virus (1982), Nature, 297, 205-208.
[Neckameyer 1985] Neckameyer, W.S.; Wang, L.H. Nucleotide sequence of avian sarcoma virus UR2 and comparison of its transforming gene with other members of the tyrosine protein kinase oncogene family (1985), J. Virol., 53, 879-884.
[Chen 1986] Chen, L.H.; Hatada, E.; Wheatley, W.; Lee, W.H. Single amino acid substitution, from Glu1025 to Asp, of the fps oncogenic protein causes temperature sensitivity in transformation and kinase activity (1986), Virology, 155, 106-119.
[Shibuya 1982] Shibuya, M.; Hanafusa, H. Nucleotide sequence of Fujinami sarcoma virus: evolutionary relationship of its transforming gene with transforming genes of other sarcoma viruses (1982), Cell, 30, 787-795.
[Huang 1984] Huang, C.C.; Hammond, C.; Bishop, J.M. Nucleotide sequence of v-fps in the PRCII strain of avian sarcoma virus (1984), J. Virol., 50, 125-131.
[Hampe 1982] Hampe, A.; Laprevotte, I.; Galibert, F.; Fedele, L.A.; Sherr, C.J. Nucleotide sequences of feline retroviral oncogenes (v-fes) provide evidence for a family of tyrosine-specific protein kinase genes (1982), Cell, 30, 775-785.
[Hampe 1984] Hampe, A.; Gobet, M.; Sherr, C.J.; Galibert, F. Nucleotide sequence of the feline retroviral oncogene v-fms shows unexpected homology with oncogenes encoding tyrosine-specific protein kinases (1984), Proc. Natl. Acad. Sci. USA, 81, 85-89.
[Smola 1991] Smola, U.; Hennig, D.; Hadwiger-Fangmeier, A.; Schutz, B.; Pfaff, E.; Niemann, H.; Tamura, T. Reassessment of the v-fms sequence: threonine phosphorylation of the COOH-terminal domain (1991), J. Virol., 65, 6181-6187.
[Semba 1985] Semba, K.; Kamata, N.; Toyoshima, K.; Yamamoto, T. A v-erbB-related protooncogene, c-erbB-2, is distinct from the c-erbB-1/epidermal growth factor-receptor gene and is amplified in a human salivary gland adenocarcinoma (1985), Proc. Natl. Acad. Sci. USA, 82, 6497-6501.
[Rider 1994] Rider, L.G.; Raben, N.; Miller, L.; Jelsema, C. The cDNAs encoding two forms of the LYN protein tyrosine kinase are expressed in rat mast cells and human myeloid cells (1994), Gene, 138, 219-222.
[Yamanashi 1987] Yamanashi, Y.; Fukushige, S.; Semba, K.; Sukegawa, J.; Miyajima, N.; Matsubara, K.; Yamamoto, T.; Toyoshima, K. The yes-related cellular gene lyn encodes a possible tyrosine kinase similar to p56lck (1987), Mol. Cell. Biol., 7, 237-243.
[Lee 1993] Lee, S.T.; Strunk, K.M.; Spritz, R.A. A survey of protein tyrosine kinase mRNAs expressed in normal human melanocytes (1993), Oncogene, 8, 3403-3410.
[Holtzman 1987] Holtzman, D.A.; Cook, W.D.; Dunn, A.R. Isolation and sequence of a cDNA corresponding to a src-related gene expressed in murine hemopoietic cells (1987), Proc. Natl. Acad. Sci. USA, 84, 8325-8329.
[Klemsz 1987] Klemsz, M.J.; McKercher, S.R.; Maki, R.A. Nucleotide sequence of the mouse hck gene (1987), Nucleic Acids Res., 15, 9600.
[Lock 1991] Lock, P.; Ralph, S.; Stanley, E.; Boulet, I.; Ramsay, R.; Dunn, A.R. Two isoforms of murine hck, generated by utilization of alternative translational initiation codons, exhibit different patterns of subcellular localization (1991), Mol. Cell. Biol., 11, 4363-4370.
[Adams 2000] Adams, M.D.; Celniker, S.E.; Holt, R.A.; Evans, C.A.; Gocayne, J.D.; et al. The genome sequence of Drosophila melanogaster (2000), Science, 287, 2185-2195.
[Arold 1998] Arold, S.; O'Brien, R.; Franken, P.; Strub, M.P.; Hoh, F.; Dumas, C.; Ladbury, J.E. RT loop flexibility enhances the specificity of Src family SH3 domains for HIV-1 Nef (1998), Biochemistry, 37, 14683-14691.
[Deloukas 2001] Deloukas, P.; Matthews, L.H.; Ashurst, J.; Burton, J.; Gilbert, J.G.; et al. The DNA sequence and comparative analysis of human chromosome 20 (2001), Nature, 414, 865-871.
[Horita 1998] Horita, D.A.; Baldisseri, D.M.; Zhang, W.; Altieri, A.S.; Smithgall, T.E.; Gmeiner, W.H.; Byrd, R.A. Solution structure of the human Hck SH3 domain and identification of its ligand binding site (1998), J. Mol. Biol., 278, 253-265.
[Hradetzky 1992] Hradetzky, D.; Strebhardt, K.; Rubsamen-Waigmann, H. The genomic locus of the human hemopoietic-specific cell protein tyrosine kinase (PTK)-encoding gene (HCK) confirms conservation of exon-intron structure among human PTKs of the src family (1992), Gene, 113, 275-280.
[Quintrell 1987] Quintrell, N.; Lebo, R.; Varmus, H.; Bishop, J.M.; Pettenati, M.J.; Le Beau, M.M.; Diaz, M.O.; Rowley, J.D. Identification of a human gene (HCK) that encodes a protein-tyrosine kinase and is expressed in hemopoietic cells (1987), Mol. Cell. Biol., 7, 2267-2275.
[Sicheri 1997] Sicheri, F.; Moarefi, I.; Kuriyan, J. Crystal structure of the Src family tyrosine kinase Hck (1997), Nature, 385, 602-609.
[Zhang 1997] Zhang, W.; Smithgall, T.E.; Gmeiner, W.H. Sequential assignment and secondary structure determination for the Src homology 2 domain of hematopoietic cellular kinase (1997), FEBS Lett., 406, 131-135.
[Ziegler 1987] Ziegler, S.F.; Marth, J.D.; Lewis, D.B.; Perlmutter, R.M. Novel protein-tyrosine kinase gene (hck) preferentially expressed in cells of hematopoietic origin (1987), Mol. Cell. Biol., 7, 2276-2285.
[Bergold 1987] Bergold, P.J.; Blumenthal, J.A.; D'Andrea, E.; Snyder, H.W.; Lederman, L.; Silverstone, A.; Nguyen, H.; Besmer, P. Nucleic acid sequence and oncogenic properties of the HZ2 feline sarcoma virus v-abl insert (1987), J. Virol., 61, 1193-1202.
[Steele 1989b] Steele, R.E.; Unger, T.F.; Mardis, M.J.; Fero, J.B. The two Xenopus laevis SRC genes are co-expressed and each produces functional pp60src (1989), J. Biol. Chem., 264, 10649-10653.
[Steele 1985] Steele, R.E. Two divergent cellular src genes are expressed in Xenopus laevis (1985), Nucleic Acids Res., 13, 1747-1761.
[Oates 1998] Oates, A.C.; Wollberg, P.; Achen, M.G.; Wilks, A.F. Sampling the genomic pool of protein tyrosine kinase genes using the polymerase chain reaction with genomic DNA (1998), Biochem. Biophys. Res. Commun., 249, 660-667.
[Ikawa 1986] Ikawa, S.; Hagino-Yamagishi, K.; Kawai, S.; Yamamoto, T.; Toyoshima, K. Activation of the cellular src gene by transducing retrovirus (1986), Mol. Cell. Biol., 6, 2420-2428.
[Geryk 1989] Geryk, J.; Dezelee, P.; Barnier, J.V.; Svoboda, J.; Nehyba, J.; Karakoz, I.; Rynditch, A.V.; Yatsula, B.A.; Calothy, G. Transduction of the cellular src gene and 3' adjacent sequences in avian sarcoma virus PR2257 (1989), J. Virol., 63, 481-492.
[Wilks 1989a] Wilks, A.F.; Kurban, R.R.; Hovens, C.M.; Ralph, S.J. The application of the polymerase chain reaction to cloning members of the protein tyrosine kinase family (1989), Gene, 85, 67-74.
[Dymecki 1990] Dymecki, S.M.; Niederhuber, J.E.; Desiderio, S.V. Specific expression of a tyrosine kinase gene, blk, in B lymphoid cells (1990), Science, 247, 332-336.
[Metzler 1996] Metzler, W.J.; Leiting, B.; Pryor, K.; Mueller, L.; Farmer, B.T. The three-dimensional solution structure of the SH2 domain from p55blk kinase (1996), Biochemistry, 35, 6201-6211.
[Bosch 1989] Bosch, T.C.; Unger, T.F.; Fisher, D.A.; Steele, R.E. Structure and expression of STK, a src-related gene in the simple metazoan Hydra attenuata (1989), Mol. Cell. Biol., 9, 4141-4151.
[Smith 1989] Smith, D.R.; Vogt, P.K.; Hayman, M.J. The v-sea oncogene of avian erythroblastosis retrovirus S13: another member of the protein-tyrosine kinase gene family (1989), Proc. Natl. Acad. Sci. USA, 86, 5291-5295.
[Wilks 1991] Wilks, A.F.; Harpur, A.G.; Kurban, R.R.; Ralph, S.J.; Zurcher, G.; Ziemiecki, A. Two novel protein-tyrosine kinases, each with a second phosphotransferase-related catalytic domain, define a new class of protein kinase (1991), Mol. Cell. Biol., 11, 2057-2065.
[Mano 1990] Mano, H.; Ishikawa, F.; Nishida, J.; Hirai, H.; Takaku, F. A novel protein-tyrosine kinase, tec, is preferentially expressed in liver (1990), Oncogene, 5, 1781-1786.
[Mano 1993] Mano, H.; Mano, K.; Tang, B.; Koehler, M.; Yi, T.; Gilbert, D.J.; Jenkins, N.A.; Copeland, N.G.; Ihle, J.N. Expression of a novel form of Tec kinase in hematopoietic cells and mapping of the gene to chromosome 5 near Kit (1993), Oncogene, 8, 417-424.
[Merkel 1999] Merkel, A.L.; Atmosukarto, II; Stevens, K.; Rathjen, P.D.; Booker, G.W. Splice variants of the mouse Tec gene are differentially expressed in vivo (1999), Cytogenet. Cell Genet., 84, 132-139.
[Bodor 1989] Bodor, J.; Poliak, E.; Pichrtova, J.; Geryk, J.; Svoboda, J. Complete nucleotide sequence of LTR, v-src, LTR provirus H-19 (1989), Nucleic Acids Res., 17, 8869.
[Stanley 1991] Stanley, E.; Ralph, S.; McEwen, S.; Boulet, I.; Holtzman, D.A.; Lock, P.; Dunn, A.R. Alternatively spliced murine lyn mRNAs encode distinct proteins (1991), Mol. Cell. Biol., 11, 3399-3406.
[Yi 1991] Yi, T.L.; Bolen, J.B.; Ihle, J.N. Hematopoietic cells express two forms of lyn kinase differing by 21 amino acids in the amino terminus (1991), Mol. Cell. Biol., 11, 2391-2398.
[Dezelee 1992] Dezelee, P.; Barnier, J.V.; Hampe, A.; Laugier, D.; Marx, M.; Galibert, F.; Calothy, G. Small deletion in v-src SH3 domain of a transformation defective mutant of Rous sarcoma virus restores wild type transforming properties (1992), Virology, 189, 556-567.
[Nada 1991] Nada, S.; Okada, M.; MacAuley, A.; Cooper, J.A.; Nakagawa, H. Cloning of a complementary DNA for a protein-tyrosine kinase that specifically phosphorylates a negative regulatory site of p60c-src (1991), Nature, 351, 69-72.
[Okada 1991] Okada, M.; Nada, S.; Yamanashi, Y.; Yamamoto, T.; Nakagawa, H. CSK: a protein-tyrosine kinase involved in regulation of src family kinases (1991), J. Biol. Chem., 266, 24249-24252.
[Oeltjen 1995] Oeltjen, J.C.; Liu, X.; Lu, J.; Allen, R.C.; Muzny, D.; Belmont, J.W.; Gibbs, R.A. Sixty-nine kilobases of contiguous human genomic sequence containing the alpha-galactosidase A and Bruton's tyrosine kinase loci (1995), Mamm. Genome, 6, 334-338.
[Rawlings 1993] Rawlings, D.J.; Saffran, D.C.; Tsukada, S.; Largaespada, D.A.; Grimaldi, J.C.; Cohen, L.; Mohr, R.N.; Bazan, J.F.; Howard, M.; Copeland, N.G.; et al. Mutation of unique region of Bruton's tyrosine kinase in immunodeficient XID mice (1993), Science, 261, 358-361.
[Sideras 1994] Sideras, P.; Muller, S.; Shiels, H.; Jin, H.; Khan, W.N.; Nilsson, L.; Parkinson, E.; Thomas, J.D.; Branden, L.; Larsson, I.; et al. Genomic organization of mouse and human Bruton's agammaglobulinemia tyrosine kinase (Btk) loci (1994), J. Immunol., 153, 5607-5617.
[Tsukada 1993] Tsukada, S.; Saffran, D.C.; Rawlings, D.J.; Parolini, O.; Allen, R.C.; Klisak, I.; Sparkes, R.S.; Kubagawa, H.; Mohandas, T.; Quan, S.; et al. Deficient expression of a B cell cytoplasmic tyrosine kinase in human X-linked agammaglobulinemia (1993), Cell, 72, 279-290.
[Yamada 1993] Yamada, N.; Kawakami, Y.; Kimura, H.; Fukamachi, H.; Baier, G.; Altman, A.; Kato, T.; Inagaki, Y.; Kawakami, T. Structure and expression of novel protein-tyrosine kinases, Emb and Emt, in hematopoietic cells (1993), Biochem. Biophys. Res. Commun., 192, 231-240.
[Sabe 1992] Sabe, H.; Knudsen, B.; Okada, M.; Nada, S.; Nakagawa, H.; Hanafusa, H. Molecular cloning and expression of chicken C-terminal Src kinase: lack of stable association with c-Src protein (1992), Proc. Natl. Acad. Sci. USA, 89, 2190-2194.
[Borchert 1994] Borchert, T.V.; Mathieu, M.; Zeelen, J.P.; Courtneidge, S.A.; Wierenga, R.K. The crystal structure of human CskSH3: structural diversity near the RT-Src and n-Src loop (1994), FEBS Lett., 341, 79-85.
[Brauninger 1993] Brauninger, A.; Karn, T.; Strebhardt, K.; Rubsamen-Waigmann, H. Characterization of the human CSK locus (1993), Oncogene, 8, 1365-1369.
[Holtrich 1991] Holtrich, U.; Brauninger, A.; Strebhardt, K.; Rubsamen-Waigmann, H. Two additional protein-tyrosine kinases expressed in human lung: fourth member of the fibroblast growth factor receptor family and an intracellular protein-tyrosine kinase (1991), Proc. Natl. Acad. Sci. USA, 88, 10411-10415.
[Partanen 1991] Partanen, J.; Armstrong, E.; Bergman, M.; Makela, T.P.; Hirvonen, H.; Huebner, K.; Alitalo, K. Cyl encodes a putative cytoplasmic tyrosine kinase lacking the conserved tyrosine autophosphorylation site (Y416src) (1991), Oncogene, 6, 2013-2018.
[Gilardi-Hebenstreit 1992] Gilardi-Hebenstreit, P.; Nieto, M.A.; Frain, M.; Mattei, M.G.; Chestier, A.; Wilkinson, D.G.; Charnay, P. An Eph-related receptor protein tyrosine kinase gene segmentally expressed in the developing mouse hindbrain (1992), Oncogene, 7, 2499-2506.
[Klages 1994] Klages, S.; Adam, D.; Class, K.; Fargnoli, J.; Bolen, J.B.; Penhallow, R.C. Ctk: a protein-tyrosine kinase related to Csk that defines an enzyme family (1994), Proc. Natl. Acad. Sci. USA, 91, 2597-2601.
[Sato 1994] Sato, K.; Mano, H.; Ariyama, T.; Inazawa, J.; Yazaki, Y.; Hirai, H. Molecular cloning and analysis of the human Tec protein-tyrosine kinase (1994), Leukemia, 8, 1663-1672.
[Haire 1994] Haire, R.N.; Ohta, Y.; Lewis, J.E.; Fu, S.M.; Kroisel, P.; Litman, G.W. TXK, a novel human tyrosine kinase expressed in T cells shares sequence identity with Tec family kinases and maps to 4p12 (1994), Hum. Mol. Genet., 3, 897-901.
[Ohta 1996] Ohta, Y.; Haire, R.N.; Amemiya, C.T.; Litman, R.T.; Trager, T.; Riess, O.; Litman, G.W. Human Txk: genomic organization, structure and contiguous physical linkage with the Tec gene (1996), Oncogene, 12, 937-942.
[Haire 1995] Haire, R.N.; Litman, G.W. The murine form of TXK, a novel TEC kinase expressed in thymus maps to chromosome 5 (1995), Mamm. Genome, 6, 476-480.
[Hu 1995] Hu, Q.; Davidson, D.; Schwartzberg, P.L.; Macchiarini, F.; Lenardo, M.J.; Bluestone, J.A.; Matis, L.A. Identification of Rlk, a novel protein tyrosine kinase with predominant expression in the T cell lineage (1995), J. Biol. Chem., 270, 1928-1934.
[Cance 1994] Cance, W.G.; Craven, R.J.; Bergman, M.; Xu, L.; Alitalo, K.; Liu, E.T. Rak, a novel nuclear tyrosine kinase expressed in epithelial cells (1994), Cell Growth Differ., 5, 1347-1355.
[Cance 1993] Cance, W.G.; Craven, R.J.; Weiner, T.M.; Liu, E.T. Novel protein kinases expressed in human breast cancer (1993), Int. J. Cancer, 54, 571-577.
[Lee 1994a] Lee, J.; Wang, Z.; Luoh, S.M.; Wood, W.I.; Scadden, D.T. Cloning of FRK, a novel human intracellular SRC-like tyrosine kinase-encoding gene (1994), Gene, 138, 247-251.
[Ottilie 1992] Ottilie, S.; Raulf, F.; Barnekow, A.; Hannig, G.; Schartl, M. Multiple src-related kinase genes, srk1-4, in the fresh water sponge Spongilla lacustris (1992), Oncogene, 7, 1625-1630.
[Burgaya 1994] Burgaya, F.; Garcia-Fernandez, J.; Riutort, M.; Baguna, J.; Salo, E. Structure and expression of Spk-1, an src-related gene product found in the planarian Dugesia (G) tigrina (1994), Oncogene, 9, 1267-1272.
[Chan 1992] Chan, A.C.; Iwashima, M.; Turck, C.W.; Weiss, A. ZAP-70: a 70 kd protein-tyrosine kinase that associates with the TCR zeta chain (1992), Cell, 71, 649-662.
[Chan 1994a] Chan, A.C.; Kadlecek, T.A.; Elder, M.E.; Filipovich, A.H.; Kuo, W.L.; Iwashima, M.; Parslow, T.G.; Weiss, A. ZAP-70 deficiency in an autosomal recessive form of severe combined immunodeficiency (1994), Science, 264, 1599-1601.
[Isakov 1995] Isakov, N.; Wange, R.L.; Burgess, W.H.; Watts, J.D.; Aebersold, R.; Samelson, L.E. ZAP-70 binding specificity to T cell receptor tyrosine-based activation motifs: the tandem SH2 domains of ZAP-70 bind distinct tyrosine-based activation motifs with varying affinity (1995), J. Exp. Med., 181, 375-380.
[Gauen 1994] Gauen, L.K.; Zhu, Y.; Letourneur, F.; Hu, Q.; Bolen, J.B.; Matis, L.A.; Klausner, R.D.; Shaw, A.S. Interactions of p59fyn and ZAP-70 with T-cell receptor activation motifs: defining the nature of a signalling motif (1994), Mol. Cell. Biol., 14, 3729-3741.
[Futterer 1998] Futterer, K.; Wong, J.; Grucza, R.A.; Chan, A.C.; Waksman, G. Structural basis for Syk tyrosine kinase ubiquity in signal transduction pathways revealed by the crystal structure of its regulatory SH2 domains bound to a dually phosphorylated ITAM peptide (1998), J. Mol. Biol., 281, 523-537.
[Law 1994] Law, C.L.; Sidorenko, S.P.; Chandran, K.A.; Draves, K.E.; Chan, A.C.; Weiss, A.; Edelhoff, S.; Disteche, C.M.; Clark, E.A. Molecular cloning of human Syk. A B cell protein-tyrosine kinase associated with the surface immunoglobulin M-B cell receptor complex (1994), J. Biol. Chem., 269, 12310-12319.
[Muller 1994] Muller, B.; Cooper, L.; Terhorst, C. Molecular cloning of the human homologue to the pig protein-tyrosine kinase syk (1994), Immunogenetics, 39, 359-362.
[Narula 1995] Narula, S.S.; Yuan, R.W.; Adams, S.E.; Green, O.M.; Green, J.; Philips, T.B.; Zydowsky, L.D.; Botfield, M.C.; Hatada, M.; Laird, E.R.; et al. Solution structure of the C-terminal SH2 domain of the human tyrosine kinase Syk complexed with a phosphotyrosine pentapeptide (1995), Structure, 3, 1061-1073.
[Yagi 1994] Yagi, S.; Suzuki, K.; Hasegawa, A.; Okumura, K.; Ra, C. Cloning of the cDNA for the deleted syk kinase homologous to ZAP-70 from human basophilic leukemia cell line (KU812) (1994), Biochem. Biophys. Res. Commun., 200, 28-34.
[Fluck 1995] Fluck, M.; Zurcher, G.; Andres, A.C.; Ziemiecki, A. Molecular characterization of the murine syk protein tyrosine kinase cDNA, transcripts and protein (1995), Biochem. Biophys. Res. Commun., 213, 273-281.
[Turner 1995] Turner, M.; Mee, P.J.; Costello, P.S.; Williams, O.; Price, A.A.; Duddy, L.P.; Furlong, M.T.; Geahlen, R.L.; Tybulewicz, V.L. Perinatal lethality and blocked B-cell development in mice lacking the tyrosine kinase Syk (1995), Nature, 378, 298-302.
[Okano 1991] Okano, Y.; Sugimoto, Y.; Fukuoka, M.; Matsui, A.; Nagata, K.; Nozawa, Y. Identification of rat cDNA encoding hck tyrosine kinase from megakaryocytes (1991), Biochem. Biophys. Res. Commun., 181, 1137-1144.
[Drebin 1995] Drebin, J.A.; Hartzell, S.W.; Griffin, C.; Campbell, M.J.; Niederhuber, J.E. Molecular cloning and chromosomal localization of the human homologue of a B-lymphocyte specific protein tyrosine kinase (blk) (1995), Oncogene, 10, 477-486.
[Islam 1995] Islam, K.B.; Rabbani, H.; Larsson, C.; Sanders, R.; Smith, C.I. Molecular cloning, characterization, and chromosomal localization of a human lymphoid tyrosine kinase related to murine Blk (1995), J. Immunol., 154, 1265-1272.
[Wilks 1989b] Wilks, A.F. Two putative protein-tyrosine kinases identified by application of the polymerase chain reaction (1989), Proc. Natl. Acad. Sci. USA, 86, 1603-1607.
[Yang 1993] Yang, X.; Chung, D.; Cepko, C.L. Molecular cloning of the murine JAK1 protein tyrosine kinase and its expression in the mouse central nervous system (1993), J. Neurosci., 13, 3006-3017.
[Bozzi 1998] Bozzi, F.; Lefranc, G.; Villa, A.; Badolato, R.; Schumacher, R.F.; Khalil, G.; Loiselet, J.; Bresciani, S.; O'Shea, J.J.; Vezzoni, P.; Notarangelo, L.D.; Candotti, F. Molecular and biochemical characterization of JAK3 deficiency in a patient with severe combined immunodeficiency over 20 years after bone marrow transplantation: implications for treatment (1998), Br. J. Haematol., 102, 1363-1366.
[Candotti 1997] Candotti, F.; Oakes, S.A.; Johnston, J.A.; Giliani, S.; Schumacher, R.F.; Mella, P.; Fiorini, M.; Ugazio, A.G.; Badolato, R.; Notarangelo, L.D.; Bozzi, F.; Macchi, P.; Strina, D.; Vezzoni, P.; Blaese, R.M.; O'Shea, J.J.; Villa, A. Structural and functional basis for JAK3-deficient severe combined immunodeficiency (1997), Blood, 90, 3996-4003.
[Chan 1994b] Chan, T.A.; Chu, C.A.; Rauen, K.A.; Kroiher, M.; Tatarewicz, S.M.; Steele, R.E. Identification of a gene encoding a novel protein-tyrosine kinase containing SH2 domains and ankyrin-like repeats (1994), Oncogene, 9, 1253-1259.
[Taniguchi 1991] Taniguchi, T.; Kobayashi, T.; Kondo, J.; Takahashi, K.; Nakamura, H.; Suzuki, J.; Nagai, K.; Yamada, T.; Nakamura, S.; Yamamura, H. Molecular cloning of a porcine gene syk that encodes a 72-kDa protein-tyrosine kinase showing high susceptibility to proteolysis (1991), J. Biol. Chem., 266, 15790-15796.
[Sudol 1993] Sudol, M.; Greulich, H.; Newman, L.; Sarkar, A.; Sukegawa, J.; Yamamoto, T. A novel Yes-related kinase, Yrk, is expressed at elevated levels in neural and hematopoietic tissues (1993), Oncogene, 8, 823-831.
[Vonakis 1997] Vonakis, B.M.; Chen, H.; Haleem-Smith, H.; Metzger, H. The unique domain as the site on Lyn kinase for its constitutive association with the high affinity receptor for IgE (1997), J. Biol. Chem., 272, 24072-24080.
[Ito 1994] Ito, M.; Matsui, T.; Taniguchi, T.; Chihara, K. Alternative splicing generates two distinct transcripts for the Drosophila melanogaster fibroblast growth factor receptor homolog (1994), Gene, 139, 215-218.
[Kashuba 1993] Kashuba, V.I.; Kavsan, V.M.; Ryndich, A.V.; Lazurkevich, Z.V.; Zubak, S.V.; Popov, S.V.; Dostalova, V.; Glozhanek, I. Complete nucleotide sequence of Rous sarcoma virus variants adapted to duck cells (1993), Mol. Biol., 27, 436-450.
[Gibson 1993] Gibson, S.; Leung, B.; Squire, J.A.; Hill, M.; Arima, N.; Goss, P.; Hogg, D.; Mills, G.B. Identification, cloning, and characterization of a novel human T-cell-specific tyrosine kinase located at the hematopoietin complex on chromosome 5q (1993), Blood, 82, 1561-1572.
[Tanaka 1993] Tanaka, N.; Asao, H.; Ohtani, K.; Nakamura, M.; Sugamura, K. A novel human tyrosine kinase gene inducible in T cells by interleukin 2 (1993), FEBS Lett., 324, 1-5.
[Chang 1996] Chang, M.S.; Chang, G.D.; Leu, J.H.; Huang, F.L.; Chou, C.K.; Huang, C.J.; Lo, T.B. Expression, characterization, and genomic structure of carp JAK1 kinase gene (1996), DNA Cell Biol., 15, 827-844.
[Binari 1994] Binari, R.; Perrimon, N. Stripe-specific regulation of pair-rule genes by hopscotch, a putative Jak family tyrosine kinase in Drosophila (1994), Genes Dev., 8, 300-312.
[Silvennoinen 1993] Silvennoinen, O.; Witthuhn, B.A.; Quelle, F.W.; Cleveland, J.L.; Yi, T.; Ihle, J.N. Structure of the murine Jak2 protein-tyrosine kinase and its role in interleukin 3 signal transduction (1993), Proc. Natl. Acad. Sci. USA, 90, 8429-8433.
[Gurniak 1996] Gurniak, C.B.; Berg, L.J. Murine JAK3 is preferentially expressed in hematopoietic tissues and lymphocyte precursor cells (1996), Blood, 87, 3151-3160.
[Rane 1994] Rane, S.G.; Reddy, E.P. JAK3: a novel JAK kinase associated with terminal differentiation of hematopoietic cells (1994), Oncogene, 9, 2415-2423.
[Witthuhn 1994] Witthuhn, B.A.; Silvennoinen, O.; Miura, O.; Lai, K.S.; Cwik, C.; Liu, E.T.; Ihle, J.N. Involvement of the Jak-3 Janus kinase in signalling by interleukins 2 and 4 in lymphoid and myeloid cells (1994), Nature, 370, 153-157.
[Kawachi 1997] Kawachi, Y.; Nakauchi, H.; Otsuka, F. Isolation of a cDNA encoding a tyrosine kinase expressed in murine skin (1997), Exp. Dermatol., 6, 140-146.
[Duhe 1995] Duhe, R.J.; Rui, H.; Greenwood, J.D.; Garvey, K.; Farrar, W.L. Cloning of the gene encoding rat JAK2, a protein tyrosine kinase (1995), Gene, 158, 281-285.
[Takahashi 1994] Takahashi, T.; Shirasawa, T. Molecular cloning of rat JAK3, a novel member of the JAK family of protein tyrosine kinases (1994), FEBS Lett., 342, 124-128.
[Rowley 1995] Rowley, R.B.; Bolen, J.B.; Fargnoli, J. Molecular cloning of rodent p72Syk. Evidence of alternative mRNA splicing (1995), J. Biol. Chem., 270, 12659-12664.
[Hunter 1995] Hunter, T. Protein kinases and phosphatases: the yin and yang of protein phosphorylation and signaling (1995), Cell, 80, 225-236.
[Adams Joseph 2003] Adams Joseph, A. Activation loop phosphorylation and catalysis in protein kinases: is there functional evidence for the autoinhibitor model? (2003), Biochemistry, 42, 601-607.
[Adams 2001] Adams, J.A. Kinetic and catalytic mechanisms of protein kinases (2001), Chem. Rev., 101, 2271-2290.
[Watanabe 1995] Watanabe, N.; Broome, M.; Hunter, T. Regulation of the human WEE1Hu CDK tyrosine 15-kinase during the cell cycle (1995), EMBO J., 14, 1878-1891.
[Roskoski 2004] Roskoski, R.Jr. Src protein-tyrosine kinase structure and regulation (2004), Biochem. Biophys. Res. Commun., 324, 1155-1164.
[Hollosy 2004] Hollosy, F.; Keri, G. Plant-derived protein tyrosine kinase inhibitors as anticancer agents (2004), Curr. Med. Chem. Anticancer Agents, 4, 173-197.
[Tsai 2005] Tsai, W.B.; Zhang, X.; Sharma, D.; Wu, W.; Kinsey, W.H. Role of Yes kinase during early zebrafish development (2005), Dev. Biol., 277, 129-141.
[Brdicka 2005] Brdicka, T.; Kadlecek, T.A.; Roose, J.P.; Pastuszak, A.W.; Weiss, A. Intramolecular regulatory switch in ZAP-70: analogy with receptor tyrosine kinases (2005), Mol. Cell. Biol., 25, 4924-4933.
[Meyn 2005] Meyn, M.A., 3rd; Schreiner, S.J.; Dumitrescu, T.P.; Nau, G.J.; Smithgall, T.E. Src family kinase activity is required for murine embryonic stem cell growth and differentiation (2005), Mol. Pharmacol., 68, 1320-1330.
[Okutani 2006] Okutani, D.; Lodyga, M.; Han, B.; Liu, M. Src protein tyrosine kinase family and acute inflammatory responses (2006), Am. J. Physiol. Lung Cell Mol. Physiol., 291, L129-L141.
[Lee 2006] Lee, S.; Ayrapetov, M.K.; Kemble, D.J.; Parang, K.; Sun, G. Docking-based substrate recognition by the catalytic domain of a protein tyrosine kinase, C-terminal Src kinase (Csk) (2006), J. Biol. Chem., 281, 8183-8189.
[Lemeer 2007] Lemeer, S.; Jopling, C.; Naji, F.; Ruijtenbeek, R.; Slijper, M.; Heck, A.J.; den Hertog, J. Protein-tyrosine kinase activity profiling in knock down zebrafish embryos (2007), PLoS ONE, 7, 581.
[Lacour 2006] Lacour, S.; Doublet, P.; Obadia, B.; Cozzone, A.J.; Grangeasse, C. A novel role for protein-tyrosine kinase Etk from Escherichia coli K-12 related to polymyxin resistance (2006), Res. Microbiol., 157, 637-641.
[Sancier 2011] Sancier, F.; Dumont, A.; Sirvent, A.; Paquay de Plater, L.; Edmonds, T.; David, G.; Jan, M.; de Montrion, C.; Coge, F.; Leonce, S.; Burbridge, M.; Bruno, A.; Boutin, J.A.; Lockhart, B.; Roche, S.; Cruzalegui, F. Specific oncogenic activity of the Src-family tyrosine kinase c-Yes in colon carcinoma cells (2011), PLoS ONE, 6, e17237.